Data on one enzyme class from the literature (BRENDA) (part 1 of 2)
Natural substrates and products in Thermobifida fusca: reduced coenzyme F420 + NADP+ <=> oxidized coenzyme F420 + NADPH + H+ [Kumar 2017, Drenth 2021]
Substrates and products in Thermobifida fusca: NADP+ binding site structure, overview. A F420-dependent enzyme [Kumar 2017]; reduced coenzyme F420 + NADP+ <=> oxidized coenzyme F420 + NADPH + H+ (FNO catalyzes the NADP+ reduction more efficiently compared to NADPH oxidation) [Kumar 2017]; no activity of wild-type and mutants with 1-benzylnicotinic acid [Drenth 2021]; reduced coenzyme F420 + 1-aminoethylnicotinamide -> oxidized coenzyme F420 + ? [Drenth 2021]; reduced coenzyme F420 + 1-benzyl-3-acetylpyridine -> oxidized coenzyme F420 + ? [Drenth 2021]; reduced coenzyme F420 + 1-benzylnicotinamide -> oxidized coenzyme F420 + ? [Drenth 2021]; reduced coenzyme F420 + 1-ethylnicotinamide -> oxidized coenzyme F420 + ? [Drenth 2021]; reduced coenzyme F420 + 1-hydroxyethylnicotinamide -> oxidized coenzyme F420 + ? [Drenth 2021]; reduced coenzyme F420 + 1-hydroxypropylnicotinamide -> oxidized coenzyme F420 + ? [Drenth 2021]; reduced coenzyme F420 + 1-propylnicotinamide -> oxidized coenzyme F420 + ? [Drenth 2021]
Cofactors in Thermobifida fusca: NADP+ [Drenth 2021]; NADPH [Drenth 2021]
KM in Thermobifida fusca: steady-state kinetics [Kumar 2017]; 2 mM for oxidized coenzyme F420 (pH 6.0, 25°C, recombinant enzyme) [Kumar 2017]; 3.2 mM for NADPH (pH 6.0, 25°C, recombinant mutant S50E) [Kumar 2017]; 4.4 mM for NADPH (pH 6.0, 25°C, recombinant mutant R55S) [Kumar 2017]; 5 mM for NADPH (pH 6.0, 25°C, recombinant mutant T28A) [Kumar 2017]; 5.4 mM for NADPH (pH 6.0, 25°C, recombinant mutant T28A/R55A) [Kumar 2017]; 6.3 mM for NADPH (pH 6.0, 25°C, recombinant mutant R55N) [Kumar 2017]; 6.5 mM for NADPH (pH 6.0, 25°C, recombinant mutant R51E/R55N) [Kumar 2017]; 7 mM for NADPH (pH 6.0, 25°C, recombinant mutant R55A) [Kumar 2017]; 7.3 mM for NADPH (pH 6.0, 25°C, recombinant wild-type enzyme) [Kumar 2017]; 8.2 mM for NADPH (pH 6.0, 25°C, recombinant mutant S50Q) [Kumar 2017]; 8.6 mM for NADPH (pH 6.0, 25°C, recombinant mutant R51A) [Kumar 2017]; 8.7 mM for NADPH (pH 6.0, 25°C, recombinant mutant R51V) [Kumar 2017]; 9.6 mM for NADPH (pH 6.0, 25°C, recombinant mutant R55V) [Kumar 2017]; 9.8 mM for NADPH (pH 6.0, 25°C, recombinant mutant S50E/R55V) [Kumar 2017]; 10 mM for NADPH (pH 6.0, 25°C, recombinant mutant R51E/R55A) [Kumar 2017]; 10 mM for NADPH (pH 6.0, 25°C, recombinant mutant R51V/R55V) [Kumar 2017]; 12 mM for NADPH (pH 6.0, 25°C, recombinant mutant T28A/R51V) [Kumar 2017]; 12 mM for NADPH (pH 6.0, 25°C, recombinant mutant T28A/R51V/R55V) [Kumar 2017]; 14 mM for NADPH (pH 6.0, 25°C, recombinant wild-type enzyme) [Kumar 2017]; 19 mM for NADPH (pH 6.0, 25°C, recombinant mutant T28A) [Kumar 2017]; 20 mM for NADPH (pH 6.0, 25°C, recombinant mutant S50E/R55A) [Kumar 2017]; 29 mM for NADPH (pH 6.0, 25°C, recombinant mutant R55A) [Kumar 2017]; 32 mM for NADPH (pH 6.0, 25°C, recombinant mutant R51E/R55S) [Kumar 2017]; 49 mM for NADPH (pH 6.0, 25°C, recombinant mutant R55V) [Kumar 2017]; 93 mM for NADPH (pH 6.0, 25°C, recombinant mutant T28A/R55A) [Kumar 2017]; 170 mM for NADPH (pH 6.0, 25°C, recombinant mutant R55S) [Kumar 2017]; 180 mM for NADPH (above, pH 6.0, 25°C, recombinant mutant R51A) [Kumar 2017]; 180 mM for NADPH (above, pH 6.0, 25°C, recombinant mutant R51V) [Kumar 2017]; 500 mM for NADPH (above, pH 6.0, 25°C, recombinant mutant R51E/R55A) [Kumar 2017]; 500 mM for NADPH (above, pH 6.0, 25°C, recombinant mutant R51E/R55N) [Kumar 2017]; 500 mM for NADPH (above, pH 6.0, 25°C, recombinant mutant R51E/R55S) [Kumar 2017]; 500 mM for NADPH (above, pH 6.0, 25°C, recombinant mutant R51V/R55V) [Kumar 2017]; 500 mM for NADPH (above, pH 6.0, 25°C, recombinant mutant R55N) [Kumar 2017]
KM in Thermobifida fusca: 500 mM for NADPH (above, pH 6.0, 25°C, recombinant mutant S50E) [Kumar 2017]; 500 mM for NADPH (above, pH 6.0, 25°C, recombinant mutant S50E/R55A) [Kumar 2017]; 500 mM for NADPH (above, pH 6.0, 25°C, recombinant mutant S50E/R55V) [Kumar 2017]; 500 mM for NADPH (above, pH 6.0, 25°C, recombinant mutant S50Q) [Kumar 2017]; 500 mM for NADPH (above, pH 6.0, 25°C, recombinant mutant T28A/R51V) [Kumar 2017]; 500 mM for NADPH (above, pH 6.0, 25°C, recombinant mutant T28A/R51V/R55V) [Kumar 2017]; 2-3 mM for 1-aminoethylnicotinamide (enzyme mutant G29Y, pH 8.0, 25°C) [Drenth 2021]; 2-3 mM for 1-hydroxyethylnicotinamide (enzyme mutant G29Y, pH 8.0, 25°C) [Drenth 2021]; 4.3 mM for 1-benzylnicotinamide (enzyme mutant G29W, pH 8.0, 25°C) [Drenth 2021]; 5.7 mM for 1-propylnicotinamide (enzyme mutant P89H, pH 8.0, 25°C) [Drenth 2021]; 6.4 mM for 1-benzylnicotinamide (wild-type enzyme, pH 8.0, 25°C) [Drenth 2021]; 7.4 mM for 1-benzyl-3-acetylpyridine (wild-type enzyme, pH 8.0, 25°C) [Drenth 2021]; 9.5 mM for 1-benzylnicotinamide (enzyme mutant G29Y, pH 8.0, 25°C) [Drenth 2021]; 10 mM for 1-propylnicotinamide (wild-type enzyme, pH 8.0, 25°C) [Drenth 2021]; 12 mM for 1-aminoethylnicotinamide (wild-type enzyme, pH 8.0, 25°C) [Drenth 2021]; 14 mM for 1-aminoethylnicotinamide (enzyme mutant P98H, pH 8.0, 25°C) [Drenth 2021]; 18 mM for 1-propylnicotinamide (enzyme mutant G29L, pH 8.0, 25°C) [Drenth 2021]; 18 mM for 1-aminoethylnicotinamide (enzyme mutant G29S, pH 8.0, 25°C) [Drenth 2021]; 20 mM for 1-hydroxyethylnicotinamide (wild-type enzyme, pH 8.0, 25°C) [Drenth 2021]; 20 mM for 1-hydroxyethylnicotinamide (enzyme mutant P98H, pH 8.0, 25°C) [Drenth 2021]; 25 mM for 1-hydroxypropylnicotinamide (wild-type enzyme, pH 8.0, 25°C) [Drenth 2021]; 25 mM for 1-ethylnicotinamide (wild-type enzyme, pH 8.0, 25°C) [Drenth 2021]; 27 mM for 1-propylnicotinamide (enzyme mutant P89L, pH 8.0, 25°C) [Drenth 2021]; 33 mM for 1-hydroxyethylnicotinamide (enzyme mutant P98Y, pH 8.0, 25°C) [Drenth 2021]; 35 mM for 1-hydroxypropylnicotinamide (enzyme mutant P89Y, pH 8.0, 25°C) [Drenth 2021]; 35 mM for 1-propylnicotinamide (enzyme mutant P89Y, pH 8.0, 25°C) [Drenth 2021]
kcat in Thermobifida fusca: 1.3 s-1 for NADPH (above, pH 6.0, 25°C, recombinant mutant R51V) [Kumar 2017]; 1.6 s-1 for NADPH (above, pH 6.0, 25°C, recombinant mutant R51A) [Kumar 2017]; 1.6 s-1 for NADPH (pH 6.0, 25°C, recombinant mutant R51E/R55A) [Kumar 2017]; 1.8 s-1 for NADPH (pH 6.0, 25°C, recombinant mutant S50E/R55V) [Kumar 2017]; 2.2 s-1 for NADPH (pH 6.0, 25°C, recombinant wild-type enzyme) [Kumar 2017]; 2.3 s-1 for NADPH (pH 6.0, 25°C, recombinant mutant S50E/R55A) [Kumar 2017]; 2.5 s-1 for NADPH (pH 6.0, 25°C, recombinant mutant T28A/R55A) [Kumar 2017]; 2.6 s-1 for NADPH (pH 6.0, 25°C, recombinant mutant T28A) [Kumar 2017]; 2.7 s-1 for NADPH (pH 6.0, 25°C, recombinant mutant R51E/R55N) [Kumar 2017]; 2.7 s-1 for NADPH (pH 6.0, 25°C, recombinant mutant S50E) [Kumar 2017]; 2.7 s-1 for NADPH (pH 6.0, 25°C, recombinant mutant T28A/R51V) [Kumar 2017]; 2.8 s-1 for NADPH (pH 6.0, 25°C, recombinant mutant R51V/R55V) [Kumar 2017]; 2.8 s-1 for NADPH (pH 6.0, 25°C, recombinant mutant R55N) [Kumar 2017]; 3 s-1 for NADPH (pH 6.0, 25°C, recombinant mutant R55A) [Kumar 2017]; 3.2 s-1 for NADPH (pH 6.0, 25°C, recombinant mutant R51A) [Kumar 2017]; 3.2 s-1 for NADPH (pH 6.0, 25°C, recombinant mutant R55V) [Kumar 2017]; 3.3 s-1 for NADPH (pH 6.0, 25°C, recombinant wild-type enzyme) [Kumar 2017]; 3.3 s-1 for NADPH (pH 6.0, 25°C, recombinant mutant T28A/R51V/R55V) [Kumar 2017]; 3.3 s-1 for NADPH (pH 6.0, 25°C, recombinant mutant T28A/R55A) [Kumar 2017]; 3.4 s-1 for NADPH (pH 6.0, 25°C, recombinant mutant R51V) [Kumar 2017]; 3.5 s-1 for NADPH (pH 6.0, 25°C, recombinant mutant R55S) [Kumar 2017]; 4.2 s-1 for NADPH (pH 6.0, 25°C, recombinant mutant S50Q) [Kumar 2017]; 4.9 s-1 for NADPH (pH 6.0, 25°C, recombinant mutant R51E/R55S) [Kumar 2017]; 6.9 s-1 for NADPH (pH 6.0, 25°C, recombinant mutant R55S) [Kumar 2017]; 8.8 s-1 for NADPH (pH 6.0, 25°C, recombinant mutant R55A) [Kumar 2017]; 14 s-1 for NADPH (pH 6.0, 25°C, recombinant mutant T28A) [Kumar 2017]; 0.0015 s-1 for 1-propylnicotinamide (wild-type enzyme, pH 8.0, 25°C) [Drenth 2021]; 0.0042 s-1 for 1-hydroxypropylnicotinamide (wild-type enzyme, pH 8.0, 25°C) [Drenth 2021]; 0.0042 s-1 for 1-benzyl-3-acetylpyridine (wild-type enzyme, pH 8.0, 25°C) [Drenth 2021]; 0.0045 s-1 for 1-benzylnicotinamide (wild-type enzyme, pH 8.0, 25°C) [Drenth 2021]; 0.0045 s-1 for 1-propylnicotinamide (enzyme mutant P89H, pH 8.0, 25°C) [Drenth 2021]; 0.006 s-1 for 1-propylnicotinamide (enzyme mutant G29L, pH 8.0, 25°C) [Drenth 2021]; 0.0073 s-1 for 1-ethylnicotinamide (wild-type enzyme, pH 8.0, 25°C) [Drenth 2021]
kcat in Thermobifida fusca: 0.0073 s-1 for 1-propylnicotinamide (enzyme mutant P89L, pH 8.0, 25°C) [Drenth 2021]; 0.0098 s-1 for 1-propylnicotinamide (enzyme mutant P89Y, pH 8.0, 25°C) [Drenth 2021]; 0.0118 s-1 for 1-hydroxypropylnicotinamide (enzyme mutant P89Y, pH 8.0, 25°C) [Drenth 2021]; 0.0233 s-1 for 1-aminoethylnicotinamide (wild-type enzyme, pH 8.0, 25°C) [Drenth 2021]; 0.0233 s-1 for 1-hydroxyethylnicotinamide (wild-type enzyme, pH 8.0, 25°C) [Drenth 2021]; 0.042 s-1 for 1-aminoethylnicotinamide (enzyme mutant P98H, pH 8.0, 25°C) [Drenth 2021]; 0.048 s-1 for 1-hydroxyethylnicotinamide (enzyme mutant P98H, pH 8.0, 25°C) [Drenth 2021]; 0.053 s-1 for 1-aminoethylnicotinamide (enzyme mutant G29Y, pH 8.0, 25°C) [Drenth 2021]; 0.083 s-1 for 1-hydroxyethylnicotinamide (enzyme mutant P98Y, pH 8.0, 25°C) [Drenth 2021]; 0.103 s-1 for 1-hydroxyethylnicotinamide (enzyme mutant G29Y, pH 8.0, 25°C) [Drenth 2021]; 0.145 s-1 for 1-benzylnicotinamide (enzyme mutant G29Y, pH 8.0, 25°C) [Drenth 2021]; 0.16 s-1 for 1-aminoethylnicotinamide (enzyme mutant G29S, pH 8.0, 25°C) [Drenth 2021]; 0.417 s-1 for 1-benzylnicotinamide (enzyme mutant G29W, pH 8.0, 25°C) [Drenth 2021]
kcat/KM in Thermobifida fusca: 0.12 mM-1 s-1 for NADPH (pH 6.0, 25°C, recombinant mutant S50E/R55A) [Kumar 2017]; 0.15 mM-1 s-1 for NADPH (pH 6.0, 25°C, recombinant mutant R51E/R55S) [Kumar 2017]; 0.16 mM-1 s-1 for NADPH (pH 6.0, 25°C, recombinant wild-type enzyme) [Kumar 2017]; 0.16 mM-1 s-1 for NADPH (pH 6.0, 25°C, recombinant mutant R51E/R55A) [Kumar 2017]; 0.18 mM-1 s-1 for NADPH (pH 6.0, 25°C, recombinant mutant S50E/R55V) [Kumar 2017]; 0.23 mM-1 s-1 for NADPH (pH 6.0, 25°C, recombinant mutant T28A/R51V) [Kumar 2017]; 0.28 mM-1 s-1 for NADPH (pH 6.0, 25°C, recombinant mutant R51V/R55V) [Kumar 2017]; 0.28 mM-1 s-1 for NADPH (pH 6.0, 25°C, recombinant mutant T28A/R51V/R55V) [Kumar 2017]; 0.29 mM-1 s-1 for NADPH (pH 6.0, 25°C, recombinant mutant R51V) [Kumar 2017]; 0.33 mM-1 s-1 for NADPH (pH 6.0, 25°C, recombinant mutant R55V) [Kumar 2017]; 0.37 mM-1 s-1 for NADPH (pH 6.0, 25°C, recombinant mutant R51A) [Kumar 2017]; 0.42 mM-1 s-1 for NADPH (pH 6.0, 25°C, recombinant mutant R51E/R55N) [Kumar 2017]; 0.42 mM-1 s-1 for NADPH (pH 6.0, 25°C, recombinant mutant R55A) [Kumar 2017]; 0.44 mM-1 s-1 for NADPH (pH 6.0, 25°C, recombinant mutant R55N) [Kumar 2017]; 0.46 mM-1 s-1 for NADPH (pH 6.0, 25°C, recombinant mutant T28A/R55A) [Kumar 2017]; 0.51 mM-1 s-1 for NADPH (pH 6.0, 25°C, recombinant mutant S50Q) [Kumar 2017]; 0.52 mM-1 s-1 for NADPH (pH 6.0, 25°C, recombinant mutant T28A) [Kumar 2017]; 0.79 mM-1 s-1 for NADPH (pH 6.0, 25°C, recombinant mutant R55S) [Kumar 2017]; 0.84 mM-1 s-1 for NADPH (pH 6.0, 25°C, recombinant mutant S50E) [Kumar 2017]; 3.5 mM-1 s-1 for NADPH (pH 6.0, 25°C, recombinant mutant T28A/R55A) [Kumar 2017]; 6.2 mM-1 s-1 for NADPH (above, pH 6.0, 25°C, recombinant mutant R51A) [Kumar 2017]; 9.3 mM-1 s-1 for NADPH (above, pH 6.0, 25°C, recombinant mutant R51V) [Kumar 2017]; 41 mM-1 s-1 for NADPH (pH 6.0, 25°C, recombinant mutant R55S) [Kumar 2017]; 300 mM-1 s-1 for NADPH (pH 6.0, 25°C, recombinant mutant R55A) [Kumar 2017]; 450 mM-1 s-1 for NADPH (pH 6.0, 25°C, recombinant wild-type enzyme) [Kumar 2017]; 720 mM-1 s-1 for NADPH (pH 6.0, 25°C, recombinant mutant T28A) [Kumar 2017]; 0.00015 mM-1 s-1 for 1-propylnicotinamide (wild-type enzyme, pH 8.0, 25°C) [Drenth 2021]; 0.00017 mM-1 s-1 for 1-hydroxypropylnicotinamide (wild-type enzyme, pH 8.0, 25°C) [Drenth 2021]; 0.00027 mM-1 s-1 for 1-propylnicotinamide (enzyme mutant P89L, pH 8.0, 25°C) [Drenth 2021]; 0.00028 mM-1 s-1 for 1-propylnicotinamide (enzyme mutant P89Y, pH 8.0, 25°C) [Drenth 2021]; 0.00029 mM-1 s-1 for 1-ethylnicotinamide (wild-type enzyme, pH 8.0, 25°C) [Drenth 2021]
kcat/KM in Thermobifida fusca: 0.00033 mM-1 s-1 for 1-propylnicotinamide (enzyme mutant G29L, pH 8.0, 25°C) [Drenth 2021]; 0.00034 mM-1 s-1 for 1-hydroxypropylnicotinamide (enzyme mutant P89Y, pH 8.0, 25°C) [Drenth 2021]; 0.00057 mM-1 s-1 for 1-benzyl-3-acetylpyridine (wild-type enzyme, pH 8.0, 25°C) [Drenth 2021]; 0.0007 mM-1 s-1 for 1-benzylnicotinamide (wild-type enzyme, pH 8.0, 25°C) [Drenth 2021]; 0.00079 mM-1 s-1 for 1-propylnicotinamide (enzyme mutant P89H, pH 8.0, 25°C) [Drenth 2021]; 0.0012 mM-1 s-1 for 1-hydroxyethylnicotinamide (wild-type enzyme, pH 8.0, 25°C) [Drenth 2021]; 0.00194 mM-1 s-1 for 1-aminoethylnicotinamide (wild-type enzyme, pH 8.0, 25°C) [Drenth 2021]; 0.0023 mM-1 s-1 for 1-aminoethylnicotinamide (enzyme mutant G29Y, pH 8.0, 25°C) [Drenth 2021]; 0.0024 mM-1 s-1 for 1-hydroxyethylnicotinamide (enzyme mutant P98H, pH 8.0, 25°C) [Drenth 2021]; 0.0025 mM-1 s-1 for 1-hydroxyethylnicotinamide (enzyme mutant P98Y, pH 8.0, 25°C) [Drenth 2021]; 0.003 mM-1 s-1 for 1-aminoethylnicotinamide (enzyme mutant P98H, pH 8.0, 25°C) [Drenth 2021]; 0.0045 mM-1 s-1 for 1-hydroxyethylnicotinamide (enzyme mutant G29Y, pH 8.0, 25°C) [Drenth 2021]; 0.0088 mM-1 s-1 for 1-aminoethylnicotinamide (enzyme mutant G29S, pH 8.0, 25°C) [Drenth 2021]; 0.0153 mM-1 s-1 for 1-benzylnicotinamide (enzyme mutant G29Y, pH 8.0, 25°C) [Drenth 2021]; 0.097 mM-1 s-1 for 1-benzylnicotinamide (enzyme mutant G29W, pH 8.0, 25°C) [Drenth 2021]
Function in Thermobifida fusca: malfunction (T28A mutant shows 3fold increased kinetic efficiency compared with the wild-type enzyme when NADPH is the substrate) [Kumar 2017]; the active site of F420-dependent enzyme Tfu-FNO is located in a hydrophobic pocket between an N-terminal dinucleotide binding domain and a smaller C-terminal domain. Residues interacting with the 2'-phosphate of NADP+, Thr28, Ser50, Arg51, and Arg55, are important for discriminating between NADP+ and NAD+. Molecular recognition of the two cofactor substrates, F420 and NAD(P)H by FNO, overview [Kumar 2017]
Variants in Thermobifida fusca: R51A (site-directed mutagenesis, the mutant shows increased catalytic efficiency compared to the wild-type enzyme) [Kumar 2017]; R51E/R55A (site-directed mutagenesis, the mutant shows similar catalytic efficiency compared to the wild-type enzyme) [Kumar 2017]; R51E/R55N (site-directed mutagenesis, the mutant shows increased catalytic efficiency compared to the wild-type enzyme) [Kumar 2017]; R51E/R55S (site-directed mutagenesis, the mutant shows similar catalytic efficiency compared to the wild-type enzyme) [Kumar 2017]; R51V (site-directed mutagenesis, the mutant shows increased catalytic efficiency compared to the wild-type enzyme) [Kumar 2017]; R51V/R55V (site-directed mutagenesis, the mutant shows increased catalytic efficiency compared to the wild-type enzyme) [Kumar 2017]; R55A (site-directed mutagenesis, the mutant shows increased catalytic efficiency compared to the wild-type enzyme) [Kumar 2017]; R55N (site-directed mutagenesis, the mutant shows increased catalytic efficiency compared to the wild-type enzyme) [Kumar 2017]; R55S (site-directed mutagenesis, the mutant shows increased catalytic efficiency compared to the wild-type enzyme) [Kumar 2017]; R55V (site-directed mutagenesis, the mutant shows increased catalytic efficiency compared to the wild-type enzyme) [Kumar 2017]; S50E (site-directed mutagenesis, the mutant shows increased catalytic efficiency compared to the wild-type enzyme) [Kumar 2017]; S50E/R55A (site-directed mutagenesis, the mutant shows reduced catalytic efficiency compared to the wild-type enzyme) [Kumar 2017]; S50E/R55V (site-directed mutagenesis, the mutant shows slightly increased catalytic efficiency compared to the wild-type enzyme) [Kumar 2017]; S50Q (site-directed mutagenesis, the mutant shows increased catalytic efficiency compared to the wild-type enzyme) [Kumar 2017]; T28A (site-directed mutagenesis, the mutant shows increased catalytic efficiency compared to the wild-type enzyme) [Kumar 2017]; T28A/R51V (site-directed mutagenesis, the mutant shows increased catalytic efficiency compared to the wild-type enzyme) [Kumar 2017]; T28A/R51V/R55V (site-directed mutagenesis, the mutant shows increased catalytic efficiency compared to the wild-type enzyme) [Kumar 2017]; T28A/R55A (site-directed mutagenesis, the mutant shows increased catalytic efficiency compared to the wild-type enzyme) [Kumar 2017]; G29L (site-directed mutagenesis, the mutant shows altered kinetics and increased catalytic efficiency with nicotinamide cofactor biomimetics compared to wild-type enzyme) [Drenth 2021]
Variants in Thermobifida fusca: G29S (site-directed mutagenesis, the mutant shows altered kinetics and increased catalytic efficiency with nicotinamide cofactor biomimetics compared to wild-type enzyme) [Drenth 2021]; G29Y (site-directed mutagenesis, the mutant shows altered kinetics and increased catalytic efficiency with nicotinamide cofactor biomimetics compared to wild-type enzyme) [Drenth 2021]; engineering of the thermostable F420:NADPH oxidoreductase from Thermobifida fusca (Tfu-FNO) by structure-inspired site-directed mutagenesis to accommodate the unnatural N1 substituents of eight nicotinamide cofactor biomimetics (NCBs). The extraordinarily low redox potential of the natural cofactor F420H2 is then exploited to reduce these NCBs. Wild-type enzyme has detectable activity toward all selected NCBs. Saturation mutagenesis at positions Gly29 and Pro89 results in mutants with up to 139times higher catalytic efficiencies, kinetics comparisons, overview. Most mutations significantly decrease the activity toward NADP+ but do not completely inhibit the enzyme for this cosubstrate [Drenth 2021]; P89H (site-directed mutagenesis, the mutant shows altered kinetics and increased catalytic efficiency with nicotinamide cofactor biomimetics compared to wild-type enzyme) [Drenth 2021]; P89L (site-directed mutagenesis, the mutant shows altered kinetics and increased catalytic efficiency with nicotinamide cofactor biomimetics compared to wild-type enzyme) [Drenth 2021]; P89Y (site-directed mutagenesis, the mutant shows altered kinetics and increased catalytic efficiency with nicotinamide cofactor biomimetics compared to wild-type enzyme) [Drenth 2021]
pH optimum in Thermobifida fusca: 4-6 (oxidation of NADPH, broad optimum) [Kumar 2017]; 8.5-9 (reduction of NADP+) [Kumar 2017]; 8 (assay at) [Drenth 2021]
Temperature optimum in Thermobifida fusca: 65 °C [Kumar 2017]; 25 °C (assay at) [Drenth 2021]
Temperature range in Thermobifida fusca: 25-90 °C (the enzyme displays highest activity between 60°C and 70°C. The activity at 65°C is almost 4fold higher than that at 25°C. The apparent melting temperature of Tfu-FNO is 75°C, about 50% of maximal activity at 40°C and 90°C) [Kumar 2017]; 25-50 °C (the activity of a selection of variants toward 5 mM of 1-aminoethylnicotinamide (AmNA+), 1-benzylnicotinamide (BNA+), and 1-benzyl-3-acetylpyridine (BAP+) at both 25°C and 50°C shows that the activity increases at elevated temperature) [Drenth 2021]
Thermal stability in Thermobifida fusca: F420-dependent enzyme Tfu-FNO is highly thermostable [Kumar 2017]; 25-90 °C (the enzyme displays highest activity between 60°C and 70°C. The activity at 65°C is almost 4fold higher than that at 25°C. The apparent melting temperature of Tfu-FNO is 75°C, about 50% of maximal activity at 40°C and 90°C) [Kumar 2017]
Cloning in Thermobifida fusca: gene Tfu-fno, DNA and amino acid sequence determination and analysis, recombinant expression in Escherichia coli [Kumar 2017]
Purification in Thermobifida fusca: recombinant enzyme from Escherichia coli by ammonium sulfate fractionation followed by anion exchange chromatography, DNase I treatment during protein purification is essential to remove residual DNA [Kumar 2017]
Application in Thermobifida fusca: synthesis (Tfu-FNO variants can be used as NCB-Recycling systems for TsOYE-mediated conversions. TsOYE is known to efficiently hydrogenate ketoisophorone (2,6,6-trimethyl-2-cyclohexene-1,4-dione) to form the chiral product (R)-2,2,6- trimethylcyclohexane-1,4-dione with high enantiomeric excess values of 94-97%, when several NCBs as more efficient electron donors in comparison to NADPH are used. The Tfu-FNO variants G29Y, G29W, and P89H, which show high activity toward 1-aminoethylnicotinamide (AmNA+), 1-benzylnicotinamide (BNA+), and 1-benzyl-3-acetylpyridine (BAP+), are selected for use in conversion experiments as recycling catalysts for these NCBs. Potential use of these thermostable Tfu- FNO variants as NCB recycling systems at high temperatures) [Drenth 2021]
Natural substrates and products in Archaeoglobus fulgidus: reduced coenzyme F420 + NADP+ <=> oxidized coenzyme F420 + NADPH + H+ [Kunow 1993, Le 2017, Joseph 2016]
Substrates and products in Archaeoglobus fulgidus: reduced coenzyme F420 + NADP+ <=> oxidized coenzyme F420 + NADPH + H+ (the enzyme is Si face specific with respect to C5 of reduced coenzyme F420 and Si face specific with respect to C4 of NADP+. The enzyme is specific for both coenzyme F420 and NADP+/NADPH) [Kunow 1993]; reduced coenzyme F420 + NADP+ -> oxidized coenzyme F420 + NADPH + H+ (of the two substrates NADP+ has to bind first, the binding being associated with an induced fit. The stereochemical analysis of the hydrode transfer leads to the conclusion that the observed orientation of the Si-face of coenzyme F420 towards the Si-face of NADP+ allows only the transfer of the proS hydrogen at C5 to the proS position at C4 and vice versa) [Warkentin 2001]; effects of side chain length of residue Il135 on the donor-acceptor distance between NADP+ and the F420 precursor, FO, overview [Le 2017]
Inhibitors (-) in Archaeoglobus fulgidus: the enzyme is not inhibited by iodoacetamide (20 mM), chloromercuribenzoate (20 mM) or N-ethylmaleimide (7 mM) when preincubated for 30 min in the presence of these reagents. The enzyme is not inactivated by dioxygen [Kunow 1993]
KM in Archaeoglobus fulgidus: 0.01 mM for oxidized coenzyme F420 (pH 5.5, 65°C) [Kunow 1993]; 0.02 mM for reduced coenzyme F420 (pH 8.0, 65°C) [Kunow 1993]; 0.04 mM for NADP+ (pH 8.0, 65°C) [Kunow 1993]; 0.04 mM for NADPH (pH 5.5, 65°C) [Kunow 1993]; substrate binding studies, steady-state and pre steady-state kinetic analysis with wild-type enzyme Fno and Ile135 Fno mutant variants, I135A, I135V, and I135G, overview. Steady-state kinetic analysis of wild-type Fno and the variants show classical Michaelis-Menten kinetics with varying FO concentrations. The data reveal a decreased kcat as side chain length decreased, with varying FO concentrations. The steady-state plots reveal non-Michaelis-Menten kinetic behavior when NADPH is varied. The double reciprocal plot of the varying NADPH concentrations displays a downward concave shape, while the NADPH binding curves gave Hill coefficients of less than 1. These data suggest that negative cooperativity occurs between the two identical monomers. The pre steady-state Abs420 versus time trace reveals biphasic kinetics, with a fast phase (hydride transfer) and a slow phase. The fast phase displays an increased rate constant as side chain length decreases. The rate constant for the second phase, remained about 2/s for each variant. Pre-steady-state data with F420 cofactor and NADPH for the enzyme Fno mutant variants reveal biphasic kinetics with a fast and slow phase, similar with wild-type Fno, overview [Le 2017]; 0.00027 mM for NADPH (phase I, pH 6.5, 22°C, recombinant mutant I135A) [Le 2017]; 0.0007 mM for NADPH (phase I, pH 6.5, 22°C, recombinant mutant I135V) [Le 2017]; 0.0023 mM for NADPH (phase I, pH 6.5, 22°C, recombinant wild-type enzyme) [Le 2017]; 0.0029 mM for NADPH (phase II, pH 6.5, 22°C, recombinant mutant I135A) [Le 2017]; 0.0036 mM for oxidized coenzyme F420 (with F420 precursor, FO, pH 6.5, 22°C, recombinant mutant I135A) [Le 2017]; 0.0036 mM for oxidized coenzyme F420 (with F420 precursor, FO, pH 6.5, 22°C, recombinant mutant I135G) [Le 2017]; 0.0037 mM for oxidized coenzyme F420 (with F420 precursor, FO, pH 6.5, 22°C, recombinant mutant I135V) [Le 2017]; 0.004 mM for oxidized coenzyme F420 (with F420 precursor, FO, pH 6.5, 22°C, recombinant wild-type enzyme) [Le 2017]; 0.016 mM for NADPH (phase I, pH 6.5, 22°C, recombinant mutant I135G) [Le 2017]; 0.051 mM for NADPH (phase II, pH 6.5, 22°C, recombinant mutant I135V) [Le 2017]; 0.062 mM for NADPH (phase II, pH 6.5, 22°C, recombinant wild-type enzyme) [Le 2017]
KM in Archaeoglobus fulgidus: 0.654 mM for NADPH (phase II, pH 6.5, 22°C, recombinant mutant I135G) [Le 2017]; the enzyme shows half-site reactivity and negative cooperativity (Koshland-Nemethy-Filmer model) in the reversible reduction of NADP+ through the transfer of a hydride from the reduced F420 cofactor, steady-state kinetic analysis revealing classical Michaelis-Menten kinetics with varying concentrations of the F420 redox moiety, and non-Michaelis-Menten kinetic behavior when NADPH is varied. Pre-steady-state, stopped flow, Single-turnover, and steady-state kinetics, detailed overview [Joseph 2016]; 4 mM for oxidized coenzyme F420 (pH 6.5, 22°C, recombinant enzyme) [Joseph 2016]; 61.6 mM for NADPH (pH 6.5, 22°C, recombinant enzyme) [Joseph 2016]
kcat in Archaeoglobus fulgidus: 0.11 s-1 for NADPH (phase I, pH 6.5, 22°C, recombinant mutant I135G) [Le 2017]; 0.33 s-1 for NADPH (phase II, pH 6.5, 22°C, recombinant mutant I135G) [Le 2017]; 0.7 s-1 for oxidized coenzyme F420 (with F420 precursor, FO, pH 6.5, 22°C, recombinant mutant I135G) [Le 2017]; 0.91 s-1 for NADPH (phase I, pH 6.5, 22°C, recombinant mutant I135A) [Le 2017]; 1.24 s-1 for NADPH (phase II, pH 6.5, 22°C, recombinant mutant I135A) [Le 2017]; 1.5 s-1 for NADPH (phase I, pH 6.5, 22°C, recombinant mutant I135V) [Le 2017]; 1.6 s-1 for oxidized coenzyme F420 (with F420 precursor, FO, pH 6.5, 22°C, recombinant mutant I135A) [Le 2017]; 1.8 s-1 for oxidized coenzyme F420 (with F420 precursor, FO, pH 6.5, 22°C, recombinant mutant I135V) [Le 2017]; 2.16 s-1 for NADPH (phase II, pH 6.5, 22°C, recombinant mutant I135V) [Le 2017]; 4.16 s-1 for NADPH (phase I, pH 6.5, 22°C, recombinant wild-type enzyme) [Le 2017]; 5.3 s-1 for oxidized coenzyme F420 (with F420 precursor, FO, pH 6.5, 22°C, recombinant wild-type enzyme) [Le 2017]; 5.41 s-1 for NADPH (phase II, pH 6.5, 22°C, recombinant wild-type enzyme) [Le 2017]; 5.27 s-1 for oxidized coenzyme F420 (pH 6.5, 22°C, recombinant enzyme) [Joseph 2016]; 5.41 s-1 for NADPH (pH 6.5, 22°C, recombinant enzyme) [Joseph 2016]
kcat/KM in Archaeoglobus fulgidus: 0.5 mM-1 s-1 for NADPH (phase II, pH 6.5, 22°C, recombinant mutant I135G) [Le 2017]; 6.8 mM-1 s-1 for NADPH (phase I, pH 6.5, 22°C, recombinant mutant I135G) [Le 2017]; 42 mM-1 s-1 for NADPH (phase II, pH 6.5, 22°C, recombinant mutant I135V) [Le 2017]; 88 mM-1 s-1 for NADPH (phase II, pH 6.5, 22°C, recombinant wild-type enzyme) [Le 2017]; 194.4 mM-1 s-1 for oxidized coenzyme F420 (with F420 precursor, FO, pH 6.5, 22°C, recombinant mutant I135G) [Le 2017]; 420 mM-1 s-1 for NADPH (phase II, pH 6.5, 22°C, recombinant mutant I135A) [Le 2017]; 444.4 mM-1 s-1 for oxidized coenzyme F420 (with F420 precursor, FO, pH 6.5, 22°C, recombinant mutant I135A) [Le 2017]; 486.5 mM-1 s-1 for oxidized coenzyme F420 (with F420 precursor, FO, pH 6.5, 22°C, recombinant mutant I135V) [Le 2017]; 1325 mM-1 s-1 for oxidized coenzyme F420 (with F420 precursor, FO, pH 6.5, 22°C, recombinant wild-type enzyme) [Le 2017]; 1800 mM-1 s-1 for NADPH (phase I, pH 6.5, 22°C, recombinant wild-type enzyme) [Le 2017]; 2100 mM-1 s-1 for NADPH (phase I, pH 6.5, 22°C, recombinant mutant I135V) [Le 2017]; 3400 mM-1 s-1 for NADPH (phase I, pH 6.5, 22°C, recombinant mutant I135A) [Le 2017]
Specific activity in Archaeoglobus fulgidus: 660 µmol/min/mg (pH 8.0, 80°C) [Kunow 1993]
Function in Archaeoglobus fulgidus: physiological function (residue I135 plays a key role in sustaining the donor-acceptor distance between the two cofactor substrates, thereby regulating the rate at which the hydride is transferred from FOH2 to NADP+. Fno is a dynamic enzyme that regulates NADPH production) [Le 2017]; physiological function (half-site reactivity and negative cooperativity involving the important F420 cofactor-dependent enzyme. F420H2:NADP+ oxidoreductase (Fno), an F420 cofactor-dependent enzyme that catalyzes the reversible reduction of NADP+ through the transfer of a hydride from the reduced F420 cofactor. Fno may be a functional regulatory enzyme) [Joseph 2016]
Variants in Archaeoglobus fulgidus: I135A (site-directed mutagenesis, the mutant shows altered kinetics compared to the wild-type enzyme) [Le 2017]; I135G (site-directed mutagenesis, the mutant shows altered kinetics compared to the wild-type enzyme) [Le 2017]; I135V (site-directed mutagenesis, the mutant shows altered kinetics compared to the wild-type enzyme) [Le 2017]; pre-steady-state data with F420 cofactor and NADPH for the enzyme Fno mutant variants reveal biphasic kinetics with a fast and slow phase, similar with wild-type Fno, overview [Le 2017]
Subunits in Archaeoglobus fulgidus: dimer (2 * 28000, SDS-PAGE) [Kunow 1993]
Molecular weight in Archaeoglobus fulgidus: 28000 Da (2 * 28000, SDS-PAGE) [Kunow 1993]; 52000 Da (sedimentation analysis) [Kunow 1993]; 57000 Da (gel filtration) [Kunow 1993]
pH optimum in Archaeoglobus fulgidus: 5.5 (reduction of oxidized coenzyme F420 with NADPH) [Kunow 1993]; 8 (reduction of NADP+ with reduced coenzyme F420) [Kunow 1993]; 6.5 (assay at) [Le 2017, Joseph 2016]
pH range in Archaeoglobus fulgidus: 4.5-6.5 (pH 4.5: about 45% of maximal activity, pH 6.5: about 35% of maximal activity, reduction of oxidized coenzyme F420 with NADPH) [Kunow 1993]; 7-9 (pH 7.0: about 60% of maximal activity, pH 9.0: about 50% of maximal activity, reduction of NADP+ with reduced coenzyme F420) [Kunow 1993]
Temperature optimum in Archaeoglobus fulgidus: 80 °C [Kunow 1993]; 22 °C (assay at) [Le 2017, Joseph 2016]
Crystal structure in Archaeoglobus fulgidus: hanging-drop vapour diffusion method, crystal structure of the enzyme bound with coenzyme F420. The structure resolved to 1.65 A contains two domains: an N-terminal domain characteristic of a dinucleotide-binding Rossmann fold and a smaller C-terminal domain. The nicotinamide and the deazaflavin part of the two coenzymes are bound in the cleft between the domains such that the Si-faces of both face each other at a distance of 3.1 A, which is optimal for hydride transfer [Warkentin 2001]
Cloning in Archaeoglobus fulgidus: overexpression in Escherichia coli [Warkentin 2001]; recombinant expression of wild-type and mutant enzymes in Escherichia coli strain C41(DE3) [Le 2017]; cloning and recombinant expression in Escherichia coli strain C41(DE3) [Joseph 2016]
Purification in Archaeoglobus fulgidus: recombinant wild-type and mutant enzymes from cell-free extracts of Escherichia coli strain C41(DE3) by heat treatment at 90°C for 30 min, ammonium sulfate fractionation with addition of 0.05% polyethylenimine, followed by an ion exchange chromatography, ultrafiltration, and gel filtration [Le 2017]; recombinant enzyme from cell-free extracts of Escherichia coli strain C41(DE3) by heat treatment at 90°C for 30 min, ammonium sulfate fractionation with addition of 0.05% polyethylenimine, followed by an ion exchange chromatography, ultrafiltration, and gel filtration [Joseph 2016]

Enzyme: EC 1.5.1.40: 8-hydroxy-5-deazaflavin:NADPH oxidoreductase.
Synonyms: 5-deazaflavin-NADP+ reductase, 8-hydroxy-5-deazaflavin-dependent NADP+ reductase, 8-OH-5-deazaflavin:NADPH oxidoreductase, 8-OH-5dFl:NADPH oxidoreductase, AF0892, F420-dependent NADP oxidoreductase, F420-dependent NADP reductase, F420-dependent NADP+ oxidoreductase, F420:NADPH oxidoreductase, F420H2:NADP oxidoreductase, F420H2:NADP+ oxidoreductase, Fno, NADP+:F420 oxidoreductase, Tfu-FNO
Protein in Thermobifida fusca: Tfu_0970 (Q47RA9) [Kumar 2017, Drenth 2021]
Names used in Thermobifida fusca: F420:NADPH oxidoreductase [Kumar 2017, Drenth 2021]; Tfu-FNO [Kumar 2017, Drenth 2021]; Tfu_0970 [Drenth 2021]
Protein in Archaeoglobus fulgidus: fno (O29370) [Kunow 1993, Warkentin 2001, Le 2017, Joseph 2016]
Names used in Archaeoglobus fulgidus: F420-dependent NADP reductase [Kunow 1993]; AF0892 [Warkentin 2001]; F420H2:NADP+ oxidoreductase [Warkentin 2001, Le 2017, Joseph 2016]; Fno [Warkentin 2001, Le 2017, Joseph 2016]

References:
[Kunow 1993] Kunow,J.; Schwörer, B.; Stetter, K.O.; Thauer, R.K. A F420-dependent NADP reductase in the extremely thermophilie sulfate-reducing Archaeoglobus fulgidus (1993), Arch. Microbiol., 160, 199-205.
[Warkentin 2001] Warkentin, E.; Mamat, B.; Sordel-Klippert, M.; Wicke, M.; Thauer, R.K.; Iwata, M.; Iwata, S.; Ermler, U.; Shima, S. Structures of F420H2:NADP+ oxidoreductase with and without its substrates bound (2001), EMBO J., 20, 6561-6569.
[Le 2017] Le, C.; Oyugi, M.; Joseph, E.; Nguyen, T.; Ullah, M.; Aubert, J.; Phan, T.; Tran, J.; Johnson-Winters, K. Effects of isoleucine 135 side chain length on the cofactor donor-acceptor distance within F420H2 NADP+ oxidoreductase A kinetic analysis (2017), Biochem. Biophys. Rep., 9, 114-120 .
[Joseph 2016] Joseph, E.; Le, C.Q.; Nguyen, T.; Oyugi, M.; Hossain, M.S.; Foss, F.W.; Johnson-Winters, K. Evidence of negative cooperativity and half-site reactivity within an F420-dependent enzyme kinetic analysis of F420H2 NADP+ oxidoreductase (2016), Biochemistry, 55, 1082-1090 .
[Kumar 2017] Kumar, H.; Nguyen, Q.T.; Binda, C.; Mattevi, A.; Fraaije, M.W. Isolation and characterization of a thermostable F420 NADPH oxidoreductase from Thermobifida fusca (2017), J. Biol. Chem., 292, 10123-10130 .
[Drenth 2021] Drenth, J.; Yang, G.; Paul, C.E.; Fraaije, M.W. A tailor-made deazaflavin-mediated recycling system for artificial nicotinamide cofactor biomimetics (2021), ACS Catal., 11, 11561-11569 .